bisphenol E
Rattus norvegicus, Comparative Toxicogenomics Database, MeSH C000705701

Bisphenol E results in decreased activity of protein:
- Hsd11b2 (PMID 36871355)
